Organism: Homo sapiens
Source: CORUM
Cell line: Calu-3 airway epithelial cells
Purification: coimmunoprecipitation; pull down
Reference: PMID 23515529

Subunits (2):
- COMMD1 (copper metabolism domain containing 1): COMM domain-containing protein 1
- SLC12A2 (solute carrier family 12 member 2): Solute carrier family 12 member 2

Complex: COMMD1-SLC12A2 complex
Overexpression of COMMD1 in Calu-3 airway epithelial cells increases NKCC1 basolateral membrane expression and 86Rb uptake, an indicator of NKCC1 activity. This result suggests that COMMD1 stabilizes and enhances the biological activity of this cotransporter in basolateral membrane.
Functions: sodium:potassium:chloride symporter activity
